Reaction: acyl-CoA:aromatic amino acid N-acetyltransferase
KEGG reaction R13676

Equation:
Acyl-CoA + L-Tryptophan <=> N-Acyl-L-tryptophan + CoA

Enzymes:
* aromatic amino acid N-acyltransferase (EC 2.3.1.339)
